Automatic matches of the figure's words to Homo sapiens gene names (unchecked): HMGCS2, NDUFA13, BAX, CDH1, CCND1, CDH2

Caption: HMGCS2-mediated ketogenesis impacts liver cancer progression and treatment. The mechanism operates as follows: Downregulation of HMGCS2 expression reduces ketone production and promotes liver cancer cell proliferation and migration by enhancing c-Myc/cyclin D1 and EMT signaling and by suppressing the caspase-dependent apoptosis pathway. Administration of a ketogenic diet significantly inhibited liver cancer cell growth in mice. These findings highlight the potential therapeutic strategy of targeting HMGCS2-mediated ketogenesis in liver cancer.
Paper: HMGCS2 Mediates Ketone Production and Regulates the Proliferation and Metastasis of Hepatocellular Carcinoma. Yuan-Hsi Wang, et al. Cancers (Basel). 2019 Dec;11(12):1876. PMC6966636, Figure 9
Pathway figure: HMGCS2-mediated ketogenesis impacts liver cancer progression and treatment
